Causal activity model. Organism: Danio rerio.

1. activity of prdx1 [mutant phenotype: PMID 29518406]
   is causally upstream of or within leukocyte activation [mutant phenotype: PMID 29518406]
2. activity of protein-containing complex (made of prdx1, tlr4ba) [mutant phenotype: PMID 29518406]
   is causally upstream of or within, positive effect (+) step 3 (non-canonical NF-kappaB signal transduction) [mutant phenotype: PMID 29518406]
3. non-canonical NF-kappaB signal transduction
   is causally upstream of or within, positive effect (+) step 6 (regulation of gene expression) [mutant phenotype: PMID 29518406]; step 5 (regulation of gene expression) [mutant phenotype: PMID 29518406]; step 4 (regulation of gene expression) [mutant phenotype: PMID 29518406]
4. regulation of gene expression
   input: tnfa [PMID 29518406]
5. regulation of gene expression
   input: m17 [PMID 29518406]
6. regulation of gene expression
   input: il1b [PMID 29518406]

Gene products: il1b, m17, prdx1, tlr4ba, tnfa

Model: ZDB-PUB-180309-8